phospholipases

Organisms with evidence: Arabidopsis thaliana col, Glycine max
Source: MetaCyc

Reaction steps:
1. a phosphatidylcholine + H2O => a 1,2-diacyl-sn-glycerol 3-phosphate + choline + H+ (EC 3.1.4.4; PHOSCHOL-RXN)
   enzyme: phospholipase D, gene not recorded
   enzyme: phospholipase D [Arabidopsis thaliana], encoded by PLD zeta (At3g16785); activated by a 1-phosphatidyl-1D-myo-inositol 4,5-bisphosphate
   enzyme: phospholipase D [Arabidopsis thaliana], encoded by PLD alpha (At3g15730); cofactors: Ca2+
   enzyme: phospholipase D [Arabidopsis thaliana], encoded by PLD beta (At2g42010); activated by a 1-phosphatidyl-1D-myo-inositol 4,5-bisphosphate, Ca2+, an L-1-phosphatidylethanolamine; inhibited by a neomycin
   enzyme: phospholipase D [Arabidopsis thaliana], encoded by PLD gamma (At4g11850); activated by Ca2+, an L-1-phosphatidylethanolamine, a 1-phosphatidyl-1D-myo-inositol 4,5-bisphosphate; inhibited by a neomycin
   enzyme: phospholipase D [Arabidopsis thaliana], encoded by PLD delta (At4g35790); activated by Ca2+, a 1-phosphatidyl-1D-myo-inositol 4,5-bisphosphate, oleate
   enzyme: phosphatidylcholine cholineesterase [Homo sapiens], encoded by PLD1 (Q13393); located in membrane, endoplasmic reticulum, Golgi apparatus
   enzyme: phospholipase D [Ricinus communis], encoded by L33686
2. a phosphatidylcholine + H2O => a 1-acyl-sn-glycero-3-phosphocholine + a fatty acid + H+ (EC 3.1.1.4; PHOSPHOLIPASE-A2-RXN)
   enzyme: phospholipase A2, gene not recorded (protein AtPLA IVA); cofactors: Ca2+; inhibited by 5,8,11,14-icosatetraynoate, nordihydroguaiaretate
   enzyme: phospholipase A2 [Arabidopsis thaliana], encoded by AtsPLA2-alpha (At2g06925); cofactors: Ca2+
   enzyme: phosphatidylcholine sn-2 acylhydrolase [Homo sapiens], encoded by PLA2G1B (P04054); located in secretory granule, cytosol, extracellular space
   enzyme: phosphatidylcholine 2-acylhydrolase [Homo sapiens], encoded by PLA2G4A (P47712); cofactors: Ca2+; located in cytoplasm, membrane, cytosol
   enzyme: phospholipase A2 [Homo sapiens], encoded by PLA/AT3 (P53816); located in cytoplasm, endoplasmic reticulum, peroxisomal membrane, peroxisome
   enzyme: phospholipase A2 [Arabidopsis thaliana], encoded by AtsPLA2-gamma (At4g29460); cofactors: Ca2+; located in extracellular space
   enzyme: phospholipase A2 [Arabidopsis thaliana], encoded by PLA IVA
3. a phosphatidylcholine + H2O => a 2-acyl-sn-glycero-3-phosphocholine + a fatty acid + H+ (EC 3.1.1.32; PHOSPHOLIPASE-A1-RXN)
   enzyme: phospholipase A1 [Homo sapiens], encoded by PLA/AT5 (Q96KN8)
   enzyme: phospholipase A1 [Homo sapiens], encoded by PLA/AT3 (P53816); located in cytoplasm, endoplasmic reticulum, peroxisomal membrane, peroxisome
   enzyme: phosphatidylcholine sn-1 acylhydrolase [Arabidopsis thaliana], encoded by DAD1 (At2g44810)
   enzyme: phospholipase A1 [Homo sapiens], encoded by PLA/AT2 (Q9NWW9); located in membrane, cytoplasm
   enzyme: phospholipase A1 [Homo sapiens], encoded by PLA/AT4 (Q9UL19), PLA/AT1 (Q9HDD0); located in membrane
   enzyme: phospholipase A1 [Arabidopsis thaliana], encoded by LCAT3 (At3g03310)
4. a phosphatidylcholine + H2O => a 1,2-diacyl-sn-glycerol + phosphocholine + H+ (EC 3.1.4.3; PHOSPHOLIPASE-C-RXN)
   enzyme: phosphatidylcholine phosphohydrolase, gene not recorded (protein phosphatidylcholine-specific phospholipase C)
   enzyme: non-specific phospholipase C4 [Arabidopsis thaliana], encoded by NPC4 (At3g03530); located in plasma membrane (sensu Viridiplantae)
   enzyme: non-specific phospholipase C5 [Arabidopsis thaliana], encoded by NPC5 (At3g03540); located in cytosol
5. a 1-phosphatidyl-1D-myo-inositol 4,5-bisphosphate + H2O => a 1,2-diacyl-sn-glycerol + D-myo-inositol (1,4,5)-trisphosphate + H+ (EC 3.1.4.11; 3.1.4.11-RXN)
   enzyme: 1-phosphatidylinositol-4,5-bisphosphate phosphodiesterase [Homo sapiens], encoded by PLCB1 (Q9NQ66); located in nuclear membrane, nuclear lumen, cytoplasm, nucleus
   enzyme: 1-phosphatidylinositol-4,5-bisphosphate phosphodiesterase [Homo sapiens], encoded by PLCE1 (Q9P212)
   enzyme: 1-phosphatidylinositol-4,5-bisphosphate phosphodiesterase [Homo sapiens], encoded by PLCB2 (Q00722), PLCG2 (P16885), PLCD1 (P51178); activated by Ca2+
   enzyme: phosphatidylinositol 4,5-bisphosphate lipase C, gene not recorded; activated by Mg2+, Ca2+; inhibited by Mn2+
   enzyme: phospholipase C [Arabidopsis thaliana], encoded by AtPLC1 (At5g58670), AtPLC2 (At3g08510); cofactors: Ca2+

Genes (28): PLD zeta, PLD alpha, PLD beta, PLD gamma, PLD delta, PLD1, L33686, AtsPLA2-alpha, PLA2G1B, PLA2G4A, PLA/AT3, AtsPLA2-gamma, PLA IVA, PLA/AT5, DAD1, PLA/AT2, PLA/AT4, PLA/AT1, LCAT3, NPC4, NPC5, PLCB1, PLCE1, PLCB2, PLCG2, AtPLC1, PLCD1, AtPLC2

Identifier: LIPASYN-PWY
Synonyms: phospholipase pathway
Pathway class: Fatty Acid and Lipid Degradation; Metabolic Clusters
Expected taxonomic range: Eukaryota; Bacteria; Archaea
References: PMID 18564386, 12226489, 11595796, 15355352, 11377433, 15130548, 16140037, 11706190

Summary:
Phospholipases hydrolyze phospholipids, and are ubiquitous in all organisms. In plants, at least four types of phospholipases have been reported including phospholipase A1 (PLA1), phospholipase A2 (PLA2), phospholipase C (PLC), and phospholipase D (PLD). PLAs are directly implicated in the removal of unusual fatty acids from phospholipids for their integration into triacylglycerol. PLAs are also involved in plant signal transduction, such as responding to auxin stimulation of growth, pathogen and elicitor (reviewed in [PMID 15130548]).

PLCs hydrolyze phosphotidylinositol 4,5-bisphosphate (PIP2) to inositol 1,4,5-triphosphate and diacylglycerol, and are thus important in secondary messenger pathways [PMID 11377433]. Broad physiological activities have been postulated for PLDs, including plant responses to abscisic acid, ethylene, wounding, pathogen elicitation, seed germination, water loss, and nodulation [PMID 11706190].

PLA1 and PLA2 specifically hydrolyze the sn-1 and sn-2 acyl ester bond of phospholipids, respectively. In addition to PLA, phospholipase B (PLB) sequentially removes both sn-1 and sn-2 acyl groups of phospholipids.
